ScrR regulon
Klebsiella pneumoniae subsp. pneumoniae MGH 78578, RegPrecise 3

Biological process: Sucrose utilization
Effector: Sucrose-6-phosphate
Regulator family: LacI
Regulator locus tag: KPN_00512
Regulog: ScrR - Enterobacteriales
Regulator type: Transcription factor
Regulation mode: repressor
Size: 5 genes in 2 operons
Method: comparative genomics reconstruction; positions are relative to the first gene's start codon

Regulated operons:
Operon scrY-scrA-scrB-scrR
  Sites: TTCTTAAACCGGTTTAGCAA at -119 (score 5.9); CAACTAAACCGGTTTAGCAA at -61 (score 6.1)
  scrY (KPN_00515): Putative sucrose porin
  scrA (KPN_00514): PTS system sucrose-specific EIIBC component, EC=2.7.1.69
  scrB (KPN_00513): Sucrose-6-phosphate hydrolase (sucrase) EC=3.2.1.26
  scrR (KPN_00512): Sucrose operon repressor ScrR, LacI family
Operon scrK
  Site: GAGCTAAACCGGTTTAATAA at -45 (score 5.8)
  scrK (KPN_00516): Fructokinase (EC 2.7.1.4)
